Organism: Bacillus subtilis subsp. subtilis str. 168
Source: RegPrecise 3
Regulator type: Transcription factor
Regulation mode: repressor
Size: 3 genes in 3 operons
Method: comparative genomics reconstruction; positions are relative to the first gene's start codon

Regulated operons:
- copA. Site: ATACCCCCCAGGTGTAT at -34 (score 5.5). Genes: copA (BSU33500): Copper-translocating P-type ATPase (EC 3.6.3.4).
- copZ. Site: ATACCCTACGGGGGTAT at -57 (score 5.9). Genes: copZ (BSU33510): Copper insertion chaperone and transporter component.
- ydhK. Site: ATACCGTTCGGGGGTAT at -43 (score 5.2). Genes: ydhK (BSU05790): Hypothetical protein.

Regulon: CsoR regulon
Biological process: Copper resistance
Effector: Copper ion, (Cu+)
Regulator family: CsoR
Regulator locus tag: BSU33520
Regulog: CsoR - Bacillales
